Inositol catabolism

Functional roles, each with the reactions it catalyses.

Methylmalonate-semialdehyde dehydrogenase (EC 1.2.1.27)
  rxn00501: NAD + CoA + 3-Oxopropanoate <=> NADH + CO2 + Acetyl-CoA
  rxn00671: NAD + CoA + 3-Oxo-2-methylpropanoate <=> NADH + CO2 + Propionyl-CoA
Methylmalonate-semialdehyde dehydrogenase [inositol] (EC 1.2.1.27)
  rxn00501: NAD + CoA + 3-Oxopropanoate <=> NADH + CO2 + Acetyl-CoA
  rxn00671: NAD + CoA + 3-Oxo-2-methylpropanoate <=> NADH + CO2 + Propionyl-CoA
Glyceraldehyde-3-phosphate ketol-isomerase (EC 5.3.1.1)
  rxn00747: Glyceraldehyde3-phosphate <=> Glycerone-phosphate
5-keto-2-deoxy-D-gluconate-6 phosphate aldolase (EC 4.1.2.29)
  rxn01176: DKHP <=> Glycerone-phosphate + 3-Oxopropanoate
5-keto-2-deoxy-D-gluconate-6 phosphate aldolase [form 2] (EC 4.1.2.29)
  rxn01176: DKHP <=> Glycerone-phosphate + 3-Oxopropanoate
5-keto-2-deoxygluconokinase (EC 2.7.1.92)
  rxn03932: ATP + DKH <=> ADP + H+ + DKHP
Myo-inositol 2-dehydrogenase (EC 1.1.1.18)
  rxn00879: NAD + L-Inositol <=> NADH + H+ + 2-Inosose
Inosose dehydratase (EC 4.2.1.44)
  rxn02007: 2-Inosose => H2O + DKDI
Inositol oxygenase (EC 1.13.99.1)
  rxn00880: O2 + L-Inositol => H2O + H+ + Glucuronate
Major myo-inositol transporter IolT
  rxn05593: H+ [outside] + L-Inositol [outside] <=> H+ [inside] + L-Inositol [inside]
Minor myo-inositol transporter IolF
  rxn05593: H+ [outside] + L-Inositol [outside] <=> H+ [inside] + L-Inositol [inside]

Class: Carbohydrates > Sugar alcohols